Centhaquine
KEGG drug group DG03144

[Members]
* D11974  Centhaquine (USAN)
* D11975  Centhaquine citrate (USAN)

[Comment]
* ATC code: C01CA28
